Role for the MAPK p38 signaling pathway in cellular response to 5-FU
New frontiers in the treatment of colorectal cancer: Autophagy and the unfolded protein response as promising targets. Pooneh Mokarram, et al. Autophagy. 2017;13(5):781-819. PMC5446063, F9

The role for the MAPK p38 signaling pathway in cellular response to 5-FU. There is a critical role for the MAPK p38-signaling pathway in the cellular response to 5-FU by controlling the balance between apoptosis and autophagy (adapted from ref. ). This pathway is tightly controlled by the TP53-mediated regulation of autophagy.

Text mining of the figure suggests these Homo sapiens genes: MAPK1, MAPK3, MAPK11, MAPK12, MAPK13, MAPK14, MAPK8, MAPK9, MAPK10, CRK, AIMP2, GRAP2, AHSA1, POLDIP2, TP53
